HOWELL_TASIRNA_DIFF
Arabidopsis thaliana, PlantGSEA

Differentially regulated -Targeted by tasiRNA (Table S1 PubmedID:17400893)

Posttranscriptional RNA silencing of many endogenous transcripts, viruses, and transgenes involves the RNA-DEPENDENT RNA POLYMERASE6/DICER-LIKE4 (RDR6/DCL4)-dependent short interfering RNA (siRNA) biogenesis pathway. Arabidopsis thaliana contains several families of trans-acting siRNAs (tasiRNAs) that form in 21-nucleotide phased arrays through the RDR6/DCL4-dependent pathway and that negatively regulate target transcripts. Using deep sequencing technology and computational approaches, the phasing patterns of known tasiRNAs and tasiRNA-like loci from across the Arabidopsis genome were analyzed in wild-type plants and silencing-defective mutants. Several gene transcripts were found to be routed through the RDR6/DCL4-dependent pathway after initial targeting by one or NA miRNAs or tasiRNAs, the most conspicuous example of which was an expanding clade of genes encoding pentatricopeptide repeat (PPR) proteins. Interestingly, phylogenetic analysis using Populus trichocarpa revealed evidence for small RNA¨Cmediated regulatory mechanisms within a similarly expanded group of PPR genes. We suggest that posttranscriptional silencing mechanisms operate on an evolutionary scale to buffer the effects of rapidly expanding gene families

Authors: Liming Lai and Xijin Ge
Collection: Literature

Genes (17):
AT1G62590, AT1G12775, RPF2, AT1G63150, AT1G12300, AT1G62910, AT1G63130, AT1G63230, AT1G63330, AT1G63320, AT1G63400, AT1G12620, AT1G63630, RPF3, AT1G63070, ARF4, AT1G63080
